Cdk7 (cyclin dependent kinase 7)
Mus musculus, PhosphoSitePlus regulatory sites

Protein type: Cell cycle regulation; EC 2.7.11.22; EC 2.7.11.23; KINASE; Kinase, protein; Nuclear receptor co-regulator; Protein kinase, CMGC; Protein kinase, Ser/Thr (non-receptor)
UniProt: Q03147

Modified sites with a known effect (2):
- S164 phosphorylation: GLAKSFGsPNRAYTH | domain Pkinase | function: enzymatic activity, induced | PMID 7553872
- T170 phosphorylation: GSPNRAYtHQVVTRW | domain Pkinase | function: molecular association, regulation; enzymatic activity, induced | protein binding: CCNH (induced) | PMID 7553872
